ccr7 (ZFIN:ZDB-GENE-060522-2)
GO-CAM causal activity model. Organism: Danio rerio.

Annotated activities:
- ccr7 has G protein-coupled receptor activity [mutant phenotype: PMID 23055828]
- ccr7 acts causally upstream of or within dorsal/ventral pattern formation [genetic interaction: PMID 23055828]
- ccr7 acts causally upstream of or within negative regulation of canonical Wnt signaling pathway [mutant phenotype: PMID 23055828]